Curated chemical-gene interactions, Comparative Toxicogenomics Database
Organism: Rattus norvegicus

The compound results in decreased expression of mRNA:
- A3galt2, Abcc5, Ablim1, Acat2, Acer2, Acin1, Aco2, Acsl4, Acss1, Acss2, Actc1, Actg2, Actr3b, Adcy6, Adi1, Afdn, Agpat3, Ahnak, Ak3, Alcam, Aldh2, Aldh6a1, Alox12, Amotl2, Ankrd10, Ankrd6, Anks1a, Anpep, Anxa1, Anxa2, Anxa4, Anxa9, Ap1b1, Ap2a2, Apbb1ip, Apoe, App, Areg, Arhgdib, Arhgef6, Arl11, Arl4d, Arrdc3, Ash1l, Atp1b1, Atp5f1b, Atp5f1e, B2m, Bcl11a, Bhlhe41, Bicdl1, Blnk, Bmp6, Bphl, Bptf, Bsg, Bspry, C18h18orf32, C2, C2cd2, C2cd2l, C4b, C7, Calm1, Camk2d, Canx, Capg, Capn2, Ca8, Cat, Cav1, Cbr1, Cbr3, Ccdc62, Ccdc80, Ccl11, Ccl6, Ccn3, Ccni, Ccnl2, Ccpg1, Cd24, Cd3g, Cd55, Cd59b, Cd86, Cd9, Celf2, Cesl1, Cfb, Cfh, Cgnl1, Chd2, Cib2, Cited2, Clic3, Cmas, Cmpk2, Cmtm8, Cmtr1, Cndp2, Cobl, Col11a2, Comt, Cpe, Cpeb2, Cracr2b, Crebbp, Creld2, Crnde, Ctnnal1, Ctsb, Ctsd, Cxcl12, Cxxc5, Cyb561, Cyp2u1, Cyp3a18, Cyp51, Dab2, Dact2, Dcaf11, Dct, Ddah1, Ddb1, Ddx5, Des, Dhrs3, Dhrs4, Dlg3, Dmxl2, Dnaja4, Dnajb2, Dnajc10, Dtnb, Dusp5, Dynll1, Dynll2, Eef1a1, Efemp1, Eif1, Eif2ak4, Eif4a2, Elf5, Elmo3, Elovl1, Elovl6, Emid1, Enpp2, Errfi1 (PMID 21551480)
- Esd, Esrp1, F3, Fam174c, Fam25a, Farp1, Fas, Fbxo22, Fcmr, Fdps, Fez2, Fgf1, Fis1, Fkbp2, Flcn, Fmod, Folr2, Foxn3, Foxp1, Gas5, Gata3, Gca, Gda, Gdi1, Gdpd2, Gdpd3, Gfpt2, Ggct, Ghr, Gls, Glul, Gnai1, Golph3l, Gorasp1, Got1, Gpatch4, Gpc3, Gprasp2, Gpt, Gpx4, Grhpr, Gstk1, Gsto1, H4c8, Hapln4, Hdac2, Hibadh, Hk3, Hmgcs2, Hmgn2, Hnrnpa1, Hnrnpa3, Hnrnph1, Hnrnph3, Hopx, Hoxa3, Hoxa5, Hoxa9, Hoxb3, Hpcal1, Hpgd, Hrh3, Hsd17b10, Hsp90aa1, Hsp90b1, Hspa1a, Hspa5, Hspa8, Hspb8, Hsph1, Htatip2, Htra3, Idi1, Ifngr2, Igf2bp3, Igfbp3, Igfbp6, Il13ra1, Il33, Ildr1, Irak3, Isg20, Itgb1, Itpr1, Ivd, Jmjd1c, Kank1, Kcnmb4, Kifc3, Klc3, Klf3, Klf6, Kmt2e, Kmt5a, Krt15, Krt18, Krt20, Krt4, Krt8, Lama5, Lamb2, Lamc2, Laptm4b, Ldhb, Lgr4, Limk2, Lurap1l, Lypla1, Mageb16, Magt1, Mal2, Man2a1, Map2, Map2k6, Map7d1, Mapk8ip1, Mau2, Mboat1, Mccc2, Mcl1, Mcpt1, Mfap5, Mgp, Micos10, Mlph, Mmp12, Mpc1, Mphosph8, Mrgprb4, Msln, Myl6b, Myo1d, Myo5c, Nav2, Nbl1, Ncoa1, mt-Nd3, Nectin3, Nedd4l, Neo1, Neu1, Nfib, Nherf1, Nkain4, Nnt, Nr1d1, Nrep, Nrtn, Odc1, Ogdh (PMID 21551480)
- Ogn, Olig1, P4ha1, Pabpn1, Pak1, Papss1, Paqr6, Pcbd1, Pcbp3, Pcca, Pcdha1, Pdha1, Pdia6, Pdzd11, Pea15, Pepd, Pfdn1, Pgm2, Pgm2l1, Phactr2, Phf11, Phtf2, Pigr, Pik3ap1, Pik3ip1, Pik3r1, Pkib, Pkp4, Pla2g2a, Plaat3, Plat, Plekhb1, Plp2, Plpp5, Pls3, Plxnb1, Pnn, Pon3, Ppl, Ppp1r37, Ppp1r3c, Ppp2r2b, Prom1, Prpsap1, Prr5l, Prrt1, Prss23, Prss27, Prss8, Ptgr1, Ptpn11, Pxk, Pygb, Rab15, Rab4a, Rab5b, Rabgap1l, Rangap1, Rassf7, Rassf9, Rbbp6, Rbm14, Rbm3, Rbm39, Rbm5, Rbms3, Rbp7, Rcn1, Rdm1, Recql4, Rere, Retreg1, Rhov, Rimoc1, Rin2, Rnf13, Rnf141, Rnf39, Rogdi, Rpl9, Rplp1, Rprm, Rps15a, Rps27, Rps29, Rt1-ec2, Rtn4rl1, S100a10, S100a16, S100a4, Sae1, Saraf, Sat1, Sbsn, Sc5d, Sccpdh, Scd, Scmh1, Sec11c, Sel1l, Selenop, Sema3c, Serpinb6a, Serping1, Sertad4, Sesn2, Sestd1, Sfpq, Sgms1, Sh3bgrl2, Sh3bp5, Sh3tc1, Slc12a2, Slc15a2, Slc25a51, Slc31a2, Slc35a1, Slc35g2, Slc39a8, Slc5a3, Slco3a1, Slit3, Smim14, Smoc1, Smpd1, Smpdl3a, Sncg, Snhg11, Snrnp70, Sorl1, Sos2, Sox4, Sox9, Spdef, Sptbn1, Sqor, Srrm2, Srsf2, St6galnac2, St6galnac3, Stard10, Stbd1, Stimate, Stx7, Svil, Sys1, Tacc1, Tacc2, Tagln, Taok3 (PMID 21551480)
- Tgfbr2, Tia1, Timm8b, Timp2, Tjp3, Tle2, Tmed9, Tmem109, Tmem139, Tmem98, Tmpo, Tnfaip8, Tns3, Tox3, Tp53inp2, Tpd52, Tpm2, Tpmt, Tpt1, Trappc10, Triap1, Trim2, Tsc22d1, Tsga10, Tspan12, Tspan4, Tspan8, Ttc3, Ttc39a, Ttc9, Txndc5, Ubqln2, Uchl1, Upf3b, Upk1b, Vapa, Vgll1, Vnn1, Wbp1, Wfdc2, Wnt4, Wnt5b, Wt1, Wwc1, Wwc2, Xbp1, Yif1a, Ythdc1, Zbtb4, Zcchc7, Zfhx3, Zfp36l2, Zfp503, Zmiz1 (PMID 21551480)
- Abca8a, Abcc1, Abi3bp, Ackr4, Acsl1, Acta1, Adam33, Adamts5, Adamtsl4, Add3, Adipoq, Adipor2, Aebp1, Agt, Agtr1a, Ahrr, Cyp1a1, Aif1, Akap9, Akr1c14, Aldh3a1, Aldh3a2, Alpl, Angpt4, Angptl4, Ank2, Ankrd11, Antxr2, Aoc3, Ap1s2, Apobec1, Apod, Aqp7, Ar, Arg1, Arhgap20, Arhgef40, Art3, Asgr2, Aspn, Atp1a2, Atp23, Atp2b1, Atp8b1, Atrx, Axl, B3galnt1, Bmpr2, Bnc1, Bnc2, Brd4, Bst2, C1qa, C1qb, C1qc, C1qtnf2, C1qtnf6, C1r, C1s, Cadm3, Caprin1, Ca3, Casq1, Cast, Cav2, Cavin2, Cavin3, Cbl, Ccdc152, Cd163, Cd209f, Cd248, Cd302, Cd36, Cd48, Cdh11, Cdh22, Cdo1, Cercam, Ces1d, Ces5a, Cfd, Chd4, Chpf, Cidea, Cidec, Ckm, Cldn1, Clec10a, Clic2, Clic4, Clip1, Clmp, Cmtm3, Cmtm7, Cnn3, Col14a1, Col1a1, Col1a2, Col3a1, Col5a1, Col5a2, Col5a3, Col6a1, Col6a2, Col6a6, Colgalt1, Copg2, Cp, Cped1, Cpxm1, Crim1, Crip1, Csgalnact1, Csn1s1, Csnk1a1, Ctsk, Ctss, Cxcl9, Ackr3, Cygb, Cyp1b1, Dact1, Dbn1, Dclk1, Dcn, Ddah2, Ddit4, Ddr2, Dhx36, Dkk2, Dnase1l3, Dock11, Dpp4, Dpt, Dpysl2, Dsel, Dzip3, Ebf1, Ebf3, Ecrg4, Eeig2, Efemp2, Efhd1, Eif4g1, Emilin2, Eml1, Eml4, Emp3, Entpd1, Entpd2 (PMID 25152437)
- Entrep1, Epb41l2, Eprs1, Eva1b, Ext1, Ezh1, F13a1, Fam114a1, Fam171b, Fam98a, Fap, Fbln2, Fbn1, Fcer1g, Fcgr2a, Fcna, Fcrl2, Fermt2, Fgf18, Fgfr1, Fgg, Fgl2, Fhl1, Fibin, Fkbp11, Fmnl2, Fmo2, Fmo3, Fn1, Fndc1, Fst, Fstl1, Fxyd1, Fxyd2, Fyn, G0s2, Galnt16, Gap43, Gas6, Gbf1, Gbp2, Gcnt2, Gdf10, Glis2, Gm2a, Gnai3, Gng11, Gpd1, Gpm6a, Gpx3, Gpx7, Gpx8, Grb10, Grina, Gsn, Gstm5, Gucy1a1, Gulp1, Hacd1, Hmgxb4, Hnrnpa2b1, Hspb6, Htra1, Ifi27, Ifitm3, Ifngr1, Igf1, Igfbp5, Igsf10, Ikzf2, Ildr2, Islr, Itgbl1, Jdp2, Kat6a, Kdm5b, Kif13a, Kitlg, Klf2, Klf4, Klf9, Klhl13, Krt13, Lama2, Lama4, Lamc1, Larp6, Lats2, Lhfpl6, Lox, Loxl1, Loxl2, Loxl3, Lpl, Lrp6, Lrrc17, Lrrfip1, Lrrn4cl, Lsp1, Ltbp1, Ltbp4, Ly6e, Lyve1, Macrod1, Maf, Maged2, Mamdc2, Manea, Maoa, Map1b, Marcks, Matn2, Mcam, Mcpt1, Med1, Medag, Mfap2, Mfap4, Mia3, Mitf, Mmd, Mmp14, Mmp2, Mmrn1, Mob1b, Mrc1, Ms4a6b, Ms4a7, Msi2, Msx1, Mxra8, Myl1, Mylk, Myl11, Myo1b, Myoc, Myorg, N4bp1, Nab2, Ndn, Nedd4, Nefl, Nfix, Nid1, Nid2, Nmbr, Nnat, Nnmt, Nol3, Nr2f2 (PMID 25152437)
- Nrg1, Nt5e, Ntrk2, Nupr1, Oaf, Oat, Ogfrl1, Olfml1, Olfml3, Omd, P2ry12, P2ry14, Papss2, Pbrm1, Pcdh20, Pcf11, Pck1, Pcolce, Pcolce2, Pcsk5, Pcsk6, Pdgfra, Pdlim5, Pdp1, Cpq, Pgm1, Phldb2, Phyh, Pi16, Pkd2, Pkhd1l1, Pla1a, Plac8, Plau, Plbd1, Plekha6, Plod1, Plpp1, Plpp3, Pltp, Pmp22, Pnisr, Pnoc, Postn, Ppp1r12a, Ppp1r1a, Prcp, Prelp, Pros1, Prpf40a, Prpf4b, Prrc2c, Prrx1, Psen1, Ptger3, Ptgis, Ptpn14, Ptprj, Ptpro, Pvalb, Pxdc1, Qpct, Rab8b, Rarres2, Rbfox3, Rbp4, Rcor1, Rdx, Reck, Rgcc, Rgs5, Rif1, Rnase2, Rnf20, Rrp1b, RT1-Ba, RT1-Da, RT1-DMb, Rtn1, S100b, S1pr1, S1pr2, Scaf11, Scamp2, Scaper, Scara5, Sdc2, Selenbp1, Septin2, Serpina3n, Serpinb6b, Serpine2, Serpinf1, Serpinh1, Setd5, Sf3b1, Sfrp1, Sfrp4, Sgpp1, Sh3bgrl, Sipa1, Slc12a4, Slc14a1, Slc16a1, Slc26a3, Slc51a, Slfn2, Smpd3, Sod3, Spag9, Sparc, Spats2l, Spock2, Spon1, Spon2, Spsb1, Srpx, Srpx2, Srrm1, Sspn, Ssr3, St3gal2, Stab1, Steap3, Stxbp6, Sult1a1, Svep1, Tbl1x, Tcerg1, Tecpr1, Tek, Tent5a, Tf, Tgfb3, Thbd, Timp1, Timp3, Tm9sf3, Tmem106a, Tmem176a, Tmem176b, Tmem45a, Tmf1, Tmod2, Tnfaip2, Tnfaip6, Tnfrsf11b, Tnfsf13, Tnnt3, Tns1 (PMID 25152437)
- Tnxa-ps1, Togaram1, Tpm1, Tpm4, Tppp3, Tpr, Tpsab1, Tpst1, Triobp, Tsc22d3, Ttc23, Tubb2a, Tulp4, Uap1, Ubtd2, Unc93b1, Usp13, Vash2, Vcam1, Vcan, Vegfd, Vim, Vps13c, Wasf2, Wdr75, Wfdc21, Wnk1, Wwc3, Xdh, Xrn2, Yy1, Zbtb20, Zc3h11a, Zc3h13, Zeb1, Zfp106, Zfp91, Zfp521 (PMID 25152437)

The compound results in increased expression of mRNA:
- Aagab, Abhd12, Abhd17c, Abhd4, Abi3bp, Acaa1a, Acad11, Acad9, Acadl, Acbd4, Acox1, Acp5, Acta2, Actg2, Actn1, Actr3, Adam10, Adgrl1, Adh7, Agmo, Ahrr, Cyp1a1, Ajuba, Akap12, Akr1b1, Akr1b15, Aldh1a1, Aldh3a1, Alg5, Alpl, Amt, Ankrd50, Anxa6, Anxa7, Apbb2, Aqp1, Arf6, Arhgap24, Arhgef18, Arhgef25, Arpc1b, Arpc2, Art3, Asb8, Ash2l, Atl3, Atox1, Atp10d, Atp1b3, Atp2a2, Atxn10, Auh, B4galt6, Bag1, Baz1a, Bok, Brf2, Brinp1, Bzw1, C1qbp, C8h11orf71, Ca5b, Cadm1, Cald1, Calm2, Calml3, Caprin1, Carmil1, Cavin3, Cblb, Ccdc69, Ccdc77, Ccl21, Ccn2, Ccndbp1, Cd164, Cd302, Cd34, Cd44, Cd63, Cd74, Cd93, Cdc42ep2, Cdc42ep4, Cdc42se2, Cdca7, Cdh5, Cdk1, Cdkn1c, Cdpf1, Cebpg, Ces1d, Cfl2, Chek2, Chmp2a, Chordc1, Chp1, Churc1, Cilk1, Cisd3, Clec11a, Clmp, Cln5, Cnn1, Col12a1, Col14a1, Col15a1, Col1a1, Col4a1, Col4a2, Col5a1, Col5a2, Col6a1, Col6a2, Col6a3, Coq10b, Coq3, Coq6, Cox5a, Cpeb4, Cpt1c, Cpt2, Crebzf, Creld1, Crk, Cryab, Csrp1, Cst3, Cst6, Ctnnb1, Ctps2, Ctse, Cxcl14, Cyp1b1, Cyp27a1, Cytl1, Dap, Dbn1, Dbnl, Dcn, Dctn3, Def8, Depdc7, Dera, Des, Dgat2, Dhrs1, Dhx40, Dmpk, Dnaja1, Dnajb1 (PMID 21551480)
- Dpt, Dram1, Dusp14, Ech1, Ecm2, Ecrg4, Eepd1, Efemp2, Ehd2, Eif4a1, Eif4b, Eif6, Elk3, Emcn, Emilin1, Eno1, Enpp5, Entpd1, Entpd5, Ephx1, Ephx2, Eppk1, Ergic3, Erlin1, Esco1, Etfbkmt, Ethe1, Ets1, Ets2, Exoc3, Exosc7, Ezr, F2r, Faah, Fabp5, Fads2, Timcc, Fam91a1, Fbln1, Fbxl22, Fbxo6, Fem1b, Fermt2, Fgl2, Fhl1, Fhl2, Fibp, Filip1l, Fkbp1a, Flna, Flt1, Fmo5, Frs2, Fry, Fstl1, Fxyd1, Fxyd3, Fxyd5, G0s2, G6pd, Galnt11, Gatad1, Gclc, Gde1, Gdf11, Ggh, Gja1, Gjb6, Gkn1, Gkn2, Glce, Glipr1, Glrx, Glrx2, Glud1, Gng11, Golt1a, Got2, Gpsm2, Gpx8, Grhl3, Grk5, Grtp1, Gspt2, Gsr, Gsta2, Gsta3, Gstm1, Gsta4, Gsta5, Gstp1, Gtf2b, H1f0, H2az1, H3f3b, H4c8, Hacd1, Hap1, Higd1a, Hmgcs1, Hnrnpd, Hscb, Hsd11b1, Hsd17b11, Hsd17b2, Hsd17b4, Hspa1a, Hspb6, Htatsf1, Htr4, Hunk, Hyal2, Hyal3, Iars2, Icam2, Idh2, Ifi27, Ifitm2, Ift74, Igfbp2, Il11ra1, Il6st, Irag1, Isoc2b, Itga1, Itga11, Itga6, Itga7, Ivl, Jam2, Josd1, Jph2, Kank3, Kazald1, Kcnj8, Kcnk13, Kctd5, Kif1b, Kif23, Klf9, Klhl23, Krt12, Krt14, Krt19, Krt5, Ktn1, Lactb2, Lamb1, Lamtor2, Lgals3, Lgals4 (PMID 21551480)
- Lhfpl6, Lims2, Lix1l, Lmbrd1, Lmcd1, Lmo4, Lmod1, Lpar6, Lpcat4, Lrpap1, Lsp1, Lsr, Lum, Lxn, Ly6al, M6pr, Manea, Maoa, Maob, Mapk6, Marchf3, Marchf8, Mb21d2, Mcam, Mcee, Med10, Metap2, Mfap4, Mgst3, Mid1ip1, Mief2, Mink1, Mmp16, Mmrn1, Mpg, Mpped2, Mrpl41, Mrpl43, Mrpl9, Mrps12, Ms4a7, Msl1, Msn, Mtfr1, Mtmr2, Mustn1, Mxra8, Mycl, Myh11, Myl6b, Myl9, Mylk, Myo1b, Nabp1, Nap1l1, Ncald, Nckap1, Ndrg1, Ndufa7, Nefl, Nes, Nexn, Nfe2l2, Ngb, Nid1, Ninj1, Nmt1, Nob1, Npr2, Nqo1, Nsun4, Nudt5, Oxa1l, P2rx1, Pard6b, Parva, Pcp4, Pdcd6, Pde2a, Pdgfra, Pdgfrl, Pdlim1, Pdlim7, Pdss2, Peli1, Pex11a, Pex3, Pgk1, Pgrmc2, Phb1, Pigq, Pigx, Pinlyp, Pkm, Plbd2, Pld1, Plekhf1, Plekhg3, Plin2, Pllp, Pln, Plpp1, Plvap, Pmpca, Pnpla2, Pof1b, Polr1d, Polr2m, Popdc2, Porcn, Pparg, Ppp1r12a, Ppp1r14a, Ppp1r15b, Ppp2r2a, Prdx1, Prickle1, Prkacb, Prkcb, Prr13, Ptbp3, Ptger2, Ptger4, Ptges, Ptprr, Pxdn, Qki, Rab13, Rab20, Rab25, Rab27a, Rab31, Rab9a, Rabggta, Ramp1, Rapgef6, Rars1, Rasgrp2, Rcc2, Rcor1, Rdh12, Rest, Rgl2, Rgs10, Rgs2, Rgs5, Rhoj, Rnf111, Rnf4, Rnls (PMID 21551480)
- Rras, Rsrp1, RT1-A2, RT1-Da, RT1-Db1, RT1-DMb, Rt1-ec2, S100a5, S1pr1, Sar1b, Scarb1, Scp2, Sdc1, Sec14l1, Sec24d, Selenbp1, Selenom, Selenow, Sema4a, Senp5, Septin10, Septin6, Serpinh1, Sesn1, Sfrp2, Sgk1, Sh3bgr, Shmt2, Slc14a1, Slc16a13, Slc20a1, Slc22a18, Slc25a30, Slc25a4, Slc25a5, Slc30a1, Slc39a1, Slc3a2, Slc44a1, Slc48a1, Slc4a11, Slc66a3, Slc6a9, Smarce1, Smim22, Smtn, Smtnl2, Snrnp25, Sod3, Sparc, Sparcl1, Spdya, Spink8, Spon2, Spryd7, Sqstm1, Srd5a1, Srpx, Srxn1, Sspn, Stap2, Stat1, Stk16, Stom, Strada, Sun2, Syngr1, Synm, Synpo2, Tagln, Tbx2, Tbx3, Tc2n, Tceal9, Tek, Tfpi, Tgfb1i1, Tgfbi, Thap4, Thbs2, Thy1, Tiparp, Tkt, Tmbim1, Tmc4, Tmem176b, Tmem179b, Tmem205, Tmem250, Tmsb15b2, Tmt1b, Tnks2, Tnnc2, Tnnt2, Tns1, Tnxa-ps1, Tor4a, Tox, Tpbg, Tpm1, Tppp3, Trappc1, Trmt6, Trpv4, Tsen34, Tshr, Tspan6, Tspan7, Ube2l3, Uchl3, Ugdh, UGT1A6, UGT1A7, Uqcrc2, Urod, Vamp5, Vangl2, Vav3, Vcam1, Vldlr, Vps13c, Vps25, Vps26a, Vps37b, Wasl, Wdr1, Wdr33, Wdr5, Wipi2, Wnt5a, Xrn2, Zbtb44, Zcchc24, Zeb1, Zyx (PMID 21551480)
- Acot1, Acot2, Adam8, Adamtsl5, Adgrf4, Akr7a3, Andpro, Ankrd34b, Arap3, Arhgef26, Ascl3, Atosa, Atp6v1c2, Bbln, Bex3, Bik, Bin2, Blnk, Prmt2ip, Caap1, Capn9, Ca12, Cd3g, Cflar, Chrnb1, Col7a1, Coro6, Cracr2b, Cst2l, Cxcr4, Dbp, Dnajb3, Dusp5, Egfl7, Egr2, Elf5, Siral2, Fam3b, Sack1f, Fuca2, Gdf15, Glb1l2, Gramd1c, Grhpr, H3C7, Hes1, Hopx, Hsd17b13, Hsd17b3, Id3, Ihh, Ik, Ints11, Itgb3bp, Kdm4c, Klhl21, Klk1c8, Klk1c9, Mab21l4, Map2, Mindy2, Mmp13, Mmp3, Mxd1, Nap1l2, Nin, Nr1d1, Nrtn, Nudt6, P22k15, Pals2, Patz1, Pc, Pibf1, Plaat1, Pou3f1, Ppp1r10, Prkcq, Prp2l1, Rasl10a, Rbm43, Ripor2, Rps6ka6, RT1-N2, S100vp, Sbf2, Sbp, Serinc2, Serpini1, Slc23a3, Slc25a33, Slc31a1, Slc35d3, Slc9a4, Smad7, Sox9, Spdef, Srgap2, Stra6, Syt16, Tfrc, Tsku, Ttc7b, Ttr, Upk3bl1, Wfdc3, Wnt5b, Zfyve1 (PMID 25152437)

The compound metabolite results in increased expression of mRNA:
- Aldh1a3, Ass1, C3, Cndp1, Csf3, Ctse, Cx3cl1, Cxcl1, Cxcl12, Cxcl2, Cxcl6, Cyp26b1, Gdf15, Ifitm3, Itga1, Klhl24, Lcn2, Mex3b, Mmp13, Mmp3, Nedd9, Rnf128, Slpi, Smpd3, St6gal1, Sult1b1, Upk3a, Wfdc18 (PMID 24172598)

The compound metabolite results in decreased expression of mRNA:
- Aldh3a1, Calml4, Dusp14, Exo5, Fgfbp1, Fxyd4, H2bc21, Igfbp6, Lce1d, Lgals4, Plcd4, Scrn1, Serpinb1a, Serpinb2, Tchh, Tgfbi, Tp63, Trib3, Ttc39a (PMID 24172598)

The compound results in increased expression of protein:
- Cyp1a1, Cyp3a23-3a1 (PMID 8812189)

The compound results in increased activity of protein:
- Cyp1a1 (PMID 8812189)

The compound affects the expression of mRNA:
- Gsta2 (PMID 25152437)

Interactions in context:
- the compound binds to and results in increased activity of AHR protein (PMID 16788953)
- the compound inhibits the reaction [Tetrachlorodibenzodioxin results in increased activity of AHR protein] (PMID 16788953)

Effects on cell and tissue processes:
- the compound metabolite results in increased cell death, in Urothelium, Cell Line, Transformed (PMID 24172598)
- the compound metabolite results in increased cell death, in Urothelium (PMID 24172598)
- the compound results in increased cell population proliferation, in Urothelium (PMID 24172598)

Compound: Diuron (MeSH D004237)
